L-leucine biosynthesis in Endomicrobium trichonymphae

Class: Amino-acid biosynthesis

Sub-pathway: L-leucine from 3-methyl-2-oxobutanoate
Step 1 of 4: 2-isopropylmalate synthase, gene leuA (TGRD_456), UniProt B1H0A7, EC 2.3.3.13
  3-methyl-2-oxobutanoate + acetyl-CoA + H2O = (2S)-2-isopropylmalate + CoA + H(+) [RHEA:21524]
  Cofactors: Mn(2+)
  Location: Cytoplasm
  Evidence for the pathway: by sequence model
Step 2 of 4: 3-isopropylmalate dehydratase large subunit, gene leuC (TGRD_455), UniProt B1H0A6, EC 4.2.1.33
  (2R,3S)-3-isopropylmalate = (2S)-2-isopropylmalate [RHEA:32287]
  Cofactors: [4Fe-4S] cluster
  Evidence for the pathway: by sequence model
Step 2 of 4: 3-isopropylmalate dehydratase small subunit, gene leuD (TGRD_454), UniProt B1H0A5, EC 4.2.1.33
  (2R,3S)-3-isopropylmalate = (2S)-2-isopropylmalate [RHEA:32287]
  Function: Catalyzes the isomerization between 2-isopropylmalate and 3-isopropylmalate, via the formation of 2-isopropylmaleate.
  Evidence for the pathway: by sequence model
